MNXR194587: reaction in the MetaNetX namespace

Reaction: IC-asc-C7-CoA (MNXM1128542) + H(+) (MNXM1) + AMP (MNXM728294) = IC-asc-C7-AMP (MNXM1128546) + CoA (MNXM727276)
Mass and charge balanced.

The same reaction in each source database:
- Rhea 66260: IC-asc-C7-AMP + CoA = IC-asc-C7-CoA + AMP + H(+)
